MNXR148381: ATP:sedoheptulose 1-phosphotransferase

Reaction: sedoheptulose 1-phosphate (MNXM1101891) + ADP (MNXM40333) = sedoheptulose (MNXM1106099) + H(+) (MNXM1) + ATP (MNXM3)
Mass and charge balanced.
EC numbers: 2.7.1.3 (ketohexokinase); 2.7.1.4 (fructokinase)

The same reaction in each source database:
- MetaCyc RXN-19915: ATP + D-sedoheptulose => ADP + D-sedoheptulose 1-phosphate + H+
- ModelSEED rxn02703 (ATP:sedoheptulose 1-phosphotransferase; R03819): ATP + Volemulose = ADP + H+ + Sedoheptulose 1-phosphate
- VMH HMR_9800: ATP + Sedoheptulose => h + ADP + Sedoheptulose 1-phosphate
